Curated chemical-gene interactions, Comparative Toxicogenomics Database
Organism: Homo sapiens

Interactions in context:
- the compound inhibits the reaction [N-Methylscopolamine binds to CHRM1 protein] (PMID 10845706)
- the compound inhibits the reaction [Quinuclidinyl Benzilate binds to CHRM1 protein] (PMID 10845706)
- the compound inhibits the reaction [N-Methylscopolamine binds to CHRM2 protein] (PMID 10845706)
- the compound inhibits the reaction [Quinuclidinyl Benzilate binds to CHRM2 protein] (PMID 10845706)
- the compound inhibits the reaction [Quinuclidinyl Benzilate binds to CHRM3 protein] (PMID 10845706)
- the compound inhibits the reaction [Quinuclidinyl Benzilate binds to CHRM4 protein] (PMID 10845706)
- the compound inhibits the reaction [N-Methylscopolamine binds to CHRM5 protein] (PMID 10845706)
- the compound inhibits the reaction [Quinuclidinyl Benzilate binds to CHRM5 protein] (PMID 10845706)
- the compound results in increased cleavage of and results in increased activity of F10 protein (PMID 32841740)
- the compound results in increased cleavage of and results in increased activity of F2 protein (PMID 32841740)

Effects on cell and tissue processes:
- the compound results in increased envenomation resulting in depletion of circulating fibrinogen in another organism, in Plasma (PMID 32841740)
- the compound results in increased envenomation resulting in positive regulation of blood coagulation in another organism, in Plasma (PMID 32841740)
- Antivenins inhibits the reaction [the compound results in increased positive regulation of coagulation], in Plasma (PMID 32841740)
- the compound results in increased positive regulation of coagulation, in Plasma (PMID 32841740)
- the compound results in increased positive regulation of metallopeptidase activity, in Plasma (PMID 32841740)

Compound: Crotalid Venoms (MeSH D003435)
